gamma-Linolenic Acid
Sus scrofa, Comparative Toxicogenomics Database, MeSH D017965

Effects on cell and tissue processes:
- [Bungarotoxins affects metabolic process] which results in increased abundance of gamma-Linolenic Acid, in Serum (PMID 34343594)
